MNXR102937: Phospholipid: diacylglycerol acyltransferase (16:0)

Reaction: 1,2-Diacyl-sn-glycerol (1-(11Z)-octadecenoyl,2-(9Z)-octadecenoyl, 18:1(11Z)/18:1(9Z)) (MNXM145566) + 1-(11Z)-octadecenoyl,2-hexadecanoyl-sn-glycerol 3-phosphate (MNXM145696) = Triacylglycerol (18:1(11Z)/18:1(9Z)/16:0) (MNXM728756) + 1-(11E-octadecenoyl)-sn-glycero-3-phosphate (MNXM732145)
Not balanced or not checked.
Compounds:
- 1,2-Diacyl-sn-glycerol (1-(11Z)-octadecenoyl,2-(9Z)-octadecenoyl, 18:1(11Z)/18:1(9Z)) (MNXM145566; biggM:12dgr18111Z1819Z)
- 1-(11Z)-octadecenoyl,2-hexadecanoyl-sn-glycerol 3-phosphate (MNXM145696; biggM:pa18111Z160)
- Triacylglycerol (18:1(11Z)/18:1(9Z)/16:0) (MNXM728756; biggM:tag18111Z1819Z160)
- 1-(11E-octadecenoyl)-sn-glycero-3-phosphate (MNXM732145; slm:000020617), C21H39O7P, charge -2, SMILES CCCCCC/C=C/CCCCCCCCCC(=O)OC[C@@H](O)COP(=O)([O-])[O-]

The same reaction in each source database:
- BiGG PLDAGAT18111Z1819Z1601 (Phospholipid: diacylglycerol acyltransferase (16:0)): 1-octadec-11-enoyl-sn-glycerol 3-phosphate + Triacylglycerol (18:1(11Z)/18:1(9Z)/16:0) = 1,2-Diacyl-sn-glycerol (1-(11Z)-octadecenoyl,2-(9Z)-octadecenoyl, 18:1(11Z)/18:1(9Z)) + 1-(11Z)-octadecenoyl,2-hexadecanoyl-sn-glycerol 3-phosphate
